GOSR2: pathway-derived functional interactions
Reactome functional interaction network. Organism: Homo sapiens.

- GOSR2 is acted on by [catalysis] CSNK1D.
- GOSR2 is functionally linked, without direction, to [same complex, same reaction] TRAPPC2B.
- GOSR2 is functionally linked, without direction, to [same complex, shared input] ANK1, ANK2, ANK3, ARCN1, ARF1, BET1, CD55, CD59, COG1, COG2, COG3, COG4, COG5, COG6, COG7, COG8, COPA, COPB1, COPB2, COPE, COPG1, COPG2, COPZ1, COPZ2, FOLR1, GBF1, GOLGA2, GOLGB1, GORASP1, INS, KDELR1, NAPA, NSF, RAB1A, RAB1B, SAR1B, SCFD1, SEC13, SEC16A, SEC16B, SEC22B, SEC23A, SEC23IP, SEC24A, SEC24B, SEC24C, SEC24D, SEC31A, SPTA1, SPTAN1, SPTB, SPTBN1, SPTBN2, SPTBN4, SPTBN5, STX5, TFG, TMED10, TMED2, TMED3, TMED7, TMED9, TMEM115, TRAPPC1, TRAPPC10, TRAPPC2L, TRAPPC3, TRAPPC4, TRAPPC5, TRAPPC6A, TRAPPC6B, TRAPPC9, USO1, YKT6.
- GOSR2 is functionally linked, without direction, to [same complex] GOSR1.
- GOSR2 is functionally linked, without direction, to [shared input] AREG, CLTA, CLTB, CNIH1, CNIH2, CNIH3, COL7A1, CTSC, CTSZ, F5, F8, GRIA1, LMAN1, MCFD2, SERPINA1, TGFA.